Pathway figure: Combined Biosynthetic Pathway Engineering and Storage Pool Expansion for High-Level Production of Ergosterol in Industrial Saccharomyces cerevisiae
Paper: Combined Biosynthetic Pathway Engineering and Storage Pool Expansion for High-Level Production of Ergosterol in Industrial Saccharomyces cerevisiae. Zhi-Jiao Sun, et al. Front Bioeng Biotechnol. 2021;9:681666. PMC8275991, F1
Automatic matches of the figure's words to Homo sapiens gene names (unchecked): DECR1, IDI1, FDFT1, KCNH6, ADH1B, ADH4, ATP8A2, ERG, SC5D, KCNH7, MSMO1, TMED7, LINC01194

Caption: Schematic representation of the engineered metabolic pathways for ergosterol overproduction in Saccharomyces cerevisiae. Genes highlighted in red boxes are overexpressed; genes shown in green are upregulated via UPC2-1 overexpression. The broken arrows represent multiple enzymatic steps, and the solid arrows represent a single enzymatic step. The metabolite triacylglycerol (TAG) is stored in the form of lipid droplets together with sterol esters. tHMG1: the catalytic domain of HMG-CoA reductase 1; ARE2: sterol acyltransferase; ACC1: acetyl-CoA carboxylase.
